One subsystem of OptFlux repository model iLB1027, a genome-scale metabolic model of an organism that the file does not name: 1 reaction and 1 gene.
The model file names no subsystems; reactions are grouped by the subsystem or pathway that their identifiers have in BiGG, VMH, KEGG or MetaCyc, so a group may be only a fragment of its pathway.

1. Ribulokinase/ribulose-5-phosphate 3-epimerase (Xylulose-5P forming)
   D-Ribulose + ATP -> D-Xylulose 5-phosphate + H+ + ADP  (chloroplast)
   Genes: G_302013

Subsystem: Pentose interconversions